Retina development in camera-type eye enabled by sidkey-92j12.5 Drer
GO-CAM causal activity model. Organism: Danio rerio.

Activities:
1. activity of si:dkey-92j12.5 [PMID 36429029]
   is causally upstream of or within retina development in camera-type eye [PMID 36429029]

Gene products: si:dkey-92j12.5